Pathway figure: Molecular Mechanisms of Drug Resistance in Natural Leishmania Populations Vary with Genetic Background
Paper: Molecular Mechanisms of Drug Resistance in Natural Leishmania Populations Vary with Genetic Background. Saskia Decuypere, et al. PLoS Negl Trop Dis. 2012 Feb;6(2):e1514. PMC3289598, F1
Candidate Homo sapiens genes, from OCR of the figure and alias matching: AQP1, CBS, CS
Candidate Mus musculus genes, from OCR of the figure and alias matching: Aqp1, Cbs, Cs, sb, Ts2

Caption: The defence against oxidative and nitrosative radicals imposed by macrophages relies on antioxidants here represented in the thiol pool with 3 major thiols: (a) cysteine with 2 synthesis pathways in trypanosomatids including transsulfuration pathway (as in vertebrates) via homocysteine with a key enzyme cystathione β-synthase (CBS) (#1), and de novo synthesis from serine (as in some prokaryotes and eukaryotes) catalysed by cysteine synthase (CS) (#2); with sulfide possibly provided by mercaptopyruvate sulfurtransferase (MST) (#3) , ; (b) glutathione (GSH) synthesised by condensation of cysteine and glutamate with the key enzyme γ-glutamylcysteine synthase (GCS) (#4) ; and (c) trypanothione (T(SH)2) which is synthesised by condensation of glutathione and spermidine; with ornithine decarboxylase (ODC) as key enzyme of spermidine synthesis (#5) . Maintenance of redox balance is centred around the strong reductant T(SH)2 and the flavo-enzyme trypanothione reductase (TR) which keeps the T(SH)2 pool reduced and the redox potential low (#6) , –; MST possibly also has an antioxidant role via thioredoxin (#7) . The drug SbV can be taken up by the parasite via an unidentified transporter (#8) and the reduced form SbIII gains access via aquaglyceroporin (AQP1) (#9) . The reduction of SbV to SbIII involves thiols and can be a non-enzymatical spontaneous reduction –, or enzymatically catalyzed by thiol dependent reductase 1 (TDR1) or arsenate reductase 2 (ACR2) (#10). The resulting SbIII can form conjugates with thiols and inhibit TR (#12), together leading to increase of redox potential –, . The SbIII/thiol conjugates can be sequestered by ABC transporter multidrug resistance protein A (MRPA) or possibly pentamidine resistance protein 1 (PRP1) , into intracellular organelles (#13), or can be directly pumped out by an uncharacterised transporter (#14) (boxed names = proteins of which the corresponding genes were chosen for DNA sequencing and gene expression profiling in this study, unboxed names = metabolites; used abbreviations: ROI = reactive oxygen intermediates, RNI = reactive nitrogen intermediates).
